A KEGG ortholog group

Functional classification:
* KEGG Orthology (KO) > Not Included in Pathway or Brite > Unclassified: signaling and cellular processes > Signaling proteins

This ortholog is protein GAPT.
KEGG ortholog K26523
Symbol: GAPT

Genes in model organisms:
* Homo sapiens (human): GAPT
* Mus musculus (house mouse): Gapt
* Rattus norvegicus (rat): Gapt

References:
* Liu Y and Zhang W. Identification of a new transmembrane adaptor protein that constitutively binds Grb2 in B cells. J Leukoc Biol 84:842-51 (2008) doi:10.1189/jlb.0208087
